# ND4 (UniProt A1XEE4, BMDBP02257)

Organism: Bos taurus
Type: enzyme
General function: Involved in NADH dehydrogenase (ubiquinone) activity

## Associated metabolites
NAD